MNXR179032: TRANS-RXNAVI-27596.ce.brachyexp.NYSTOSE_NYSTOSE

Reaction: PMF [side 1] + Nystose [side 2] = PMF [side 2] + Nystose [side 1]
Mass and charge balanced. Transport between compartments.

The same reaction in each source database:
- ModelSEED rxn29847 (TRANS-RXNAVI-27596.ce.brachyexp.NYSTOSE_NYSTOSE): H+ [inside] + Inulin [outside] = H+ [outside] + Inulin [inside]
